Alteconazole (INN)
KEGG drug D02586

[Properties]
* Formula: C17H12Cl3N3O
* Exact mass: 379.0046
* Mol weight: 380.6557

[Efficacy]
* Antifungal

[Targets]
* sterol 14alpha-demethylase

[Class]
* Antifungal
* DG01523  Triazole antifungal

[Classification]
* Drug groups > Antifungal > DG01523  Triazole antifungal
* Antimicrobials > Antifungals > Ergosterol biosynthesis inhibitor > Triazole

[Comment]
* Triazole derivative

[Cross-references]
* CAS: 93479-96-0
* PubChem: 17396757
* LigandBox: D02586
